The schematic representation of the lipid synthesis pathway of A
Improved Triacylglycerol Production in Acinetobacter baylyi ADP1 by Metabolic Engineering. Suvi Santala, et al. Microb Cell Fact. 2011;10:36-36. PMC3112387, F3

The schematic representation of the lipid synthesis pathway of A. baylyi ADP1. The carbon fate in ADP1 cells is distributed to biomass (including phospholipids), carbon dioxide and storage compounds, such as wax esters and triacylglycerols. The gene deletions of the studied strains M1 (ACIAD3383, Δacr1), M2 (ACIAD3381, ΔpoxB), M3 (ACIAD3309), and M4 (ACIAD2837, ΔdgkA), hypothetically affect the pathway as mapped in the figure. The main substrates of WS/DGAT are shown in the figure.
